C1b-C2b:*-*:C1b+C2b-C1b+C2b; C5a-C2c:*-*:C2b+C6a+O5a-C2b+C6a+O1a
KEGG reaction class RC01085 (atom-type changes at the reaction centre, the different atoms and the matched atoms)

[Substrate-product pairs]
* 2-Oxohept-3-enedioate / 2-Hydroxyhepta-2,4-dienedioate

[Reactions]
* 2-Oxohept-3-enedioate <=> 2-Hydroxyhepta-2,4-dienedioate (R04134)

[Pathways]
* Tyrosine metabolism (rn00350)
* Metabolic pathways (rn01100)
* Microbial metabolism in diverse environments (rn01120)
* Degradation of aromatic compounds (rn01220)

[Orthologs]
* 5-oxopent-3-ene-1,2,5-tricarboxylate decarboxylase / 2-hydroxyhepta-2,4-diene-1,7-dioate isomerase [EC:4.1.1.68 5.3.3.-] (K05921)
